Type: peptide

Targets:
1. RXFP1 [RXFP1] (agonist, full agonist; pEC50 9.8; human; PMID 23024363)
2. RXFP1 [RXFP1] (agonist, full agonist; pKi 9.2; human; PMID 23024363)

Ligand: A(4-24)(F23A)H2